MNXR143284: 1 phosphatidylinositol 4 5 bisphosphate 5 phosphatase (yeast specific)

Reaction: Phosphatidyl 1D myo 4 inositol (yeast specific) + 100 phosphate = 1 Phosphatidyl D myo inositol 4 5 bisphosphate (yeast specific) + 100 H2O
Not balanced or not checked.
Compounds:
- Phosphatidyl 1D myo 4 inositol (yeast specific) (MNXM4779; biggM:ptd4ino_SC)
- phosphate (MNXM9; chebi:43474), HO4P, charge -2, SMILES [H]OP(=O)([O-])[O-]
- 1 Phosphatidyl D myo inositol 4 5 bisphosphate (yeast specific) (MNXM91831; biggM:ptd145bp_SC)
- H2O (WATER; mnx:WATER), H2O, charge 0, SMILES [H]O[H]

The same reaction in each source database:
- BiGG PI45BP5P_SC (1 phosphatidylinositol 4 5 bisphosphate 5 phosphatase (yeast specific)): Phosphate + 0.01 Phosphatidyl 1D myo 4 inositol  yeast specific C4140H7544O1600P200 = H2O H2O + 0.01 1 Phosphatidyl D myo inositol 4 5 bisphosphate  yeast specific C4140H7444O1900P300
